tRNA modification in the nucleus and cytosol

Organism: Homo sapiens
Source: Reactome R-HSA-6782315; GO: tRNA modification (GO:0006400)

At least 92 distinct tRNA nucleotide base modifications have been found. The modifications are made post-transcriptionally by a large group of disparate enzymes located in the nucleus, cytosol, and mitochondria (reviewed in Boschi-Muller and Motorin 2013, Jackman and Alfonzo 2013, Gu et al. 2014, Helm and Alfonzo 2014, Li and Mason 2014). Modifications near the anticodon and near the 3' end affect interaction of the tRNA with ribosomes and tRNA synthetases, respectively, while modifications in other regions of the tRNA affect folding and stability of the tRNA (reviewed in Hou et al. 2015). Mutations in tRNA modification enzymes are associated with human diseases (reviewed in Sarin and Leidel 2014, Torres et al. 2014).
Evidence (PubMed): 24490730, 24315934, 25692999, 23139145, 24581449, 24898039, 25304425, 25780173

Parent pathway: tRNA processing
Child pathways:
- Synthesis of wybutosine at G37 of tRNA(Phe)

Steps, following the curated links (steps without a link are placed after those that make their inputs):

Step 1. queuosine 5'-phosphate + H2O => queuine + D-ribose 5-phosphate
queuosine 5'-phosphate + H2O → R5P + base Q
Takes place in: cytosol
Enzyme or catalyst: QNG1, hydrolase activity (EC 3)
Queuosine 5'-phosphate N-glycosylase/hydrolase (QNG1, also called C9orf64) hydrolyzes the ribonucleotide queuosine 5'-monophosphate to yield queuine and ribose 5'-phosphate (Hung et al. 2023). The reaction is part of the queuine salvage pathway which produces queuine from hydrolyzed tRNA. The queuine is then a substrate for the modification of newly synthesized tRNAs. Eukaryotes do not synthesize queuine and must ultimately rely on queuine synthesized by eubacteria (reviewed in Fergus et al. 2015).
Where:
  R5P = D-ribofuranose 5-phosphate(2-)
  base Q = queuine
Evidence (PubMed): 36610787, 25884661
Next: step 2

Step 2. QTRT1:QTRTD1 exchanges guanine for queuine at guanosine-34 of tRNA(Asn),tRNA(Asp),tRNA(His),tRNA(Tyr) yielding queuosine-34 tRNA(Asn),tRNA(Asp),tRNA(His),tRNA(Tyr)
tRNA(Asn),(Asp),(His),(Tyr) containing G-34 + base Q → tRNA(Asn),tRNA(Asp),tRNA(His),tRNA(Tyr) + Gua
Takes place in: cytosol
Enzyme or catalyst: QTRT1:QTRTD1 [mitochondrial outer membrane], tRNA-guanosine(34) queuine transglycosylase activity (EC 2.4.2.64)
The transglycosylase complex QTRT1:QTRTD1 exchanges guanine for queuine at nucleotide 34 of tRNA(Tyr) (Chen et al. 2010, Chen et al. 2011). The QTRT1 subunit is responsible for the transglycosylase activity. Eukaryotes are unable to synthesize queuine and must obtain it from dietary sources or symbiotic gut flora. As inferred from the mouse homologs, QTRT1:QTRTD1 associates with the outer mitochondrial membrane (Boland et al. 2009). The homologous enzyme in Escherichia coli is tgt.
Where:
  tRNA(Asn),(Asp),(His),(Tyr) containing G-34 = any of tRNA(Asn) containing G-34, tRNA(Asp) containing G-34, tRNA(His) containing G-34, tRNA(Tyr) containing G-34
  tRNA(Asn),tRNA(Asp),tRNA(His),tRNA(Tyr) = any of tRNA(Asn) containing Q-34, tRNA(Asp) containing Q-34, tRNA(His) containing Q-34, tRNA(Tyr) containing Q-34
  Gua = guanine
  QTRT1:QTRTD1 = complex of QTRT1, QTRTD1 (QTRT2)
Evidence (PubMed): 20354154, 21131277, 19414587
Follows, from another pathway: tRNA:XPOT:RAN:GTP translocates from the nucleus to the cytosol (in tRNA processing in the nucleus)

Step 3. KEOPS (EKC) complex threonylcarbamoylates A37 of tRNAs
tRNA containing A-37 + L-threonylcarbamoyladenylate → AMP + tRNA containing threonylcarbamoylA-37
Takes place in: nucleoplasm
Enzyme or catalyst: KEOPS complex, tRNA N(6)-L-threonylcarbamoyladenine synthase activity (EC 2.3.1.234)
The KEOPS (EKC) complex (LAGE3:OSGEP:TP53RK:TPRKB:C14orf142) transfers a threonylcarbamoyl group from L-threonylcarbamoyladenylate to adenosine-37 of tRNAs, yielding threonylcarbamoyladenosine-37 (Arrondel et al. 2019, and inferred from yeast homologs BUD32:CGI121:KAE1:PCC1:GON7).
Where:
  KEOPS complex = complex of 2 GON7, 2 OSGEP, 2 TPRKB, 2 TP53RK, 2 LAGE3
Evidence (PubMed): 31481669
Follows, from another pathway: TRNT1 polymerizes CCA at the 3' end of pre-tRNA (in tRNA processing in the nucleus)
Next: step 4

Step 4. CDKAL1:4Fe-4S methylthiolates N6-threonylcarbamoyladenosine-37 in tRNA yielding 2-methylthio-N6-threonylcarbamoyladenosine-37
tRNA containing threonylcarbamoylA-37 + SAM → tRNA containing 2-methylthio-N6-threonylcarbamoylA-37 + SAH
Takes place in: cytosol
Enzyme or catalyst: CDKAL1:4Fe-4S [endoplasmic reticulum membrane], tRNA (N(6)-L-threonylcarbamoyladenosine(37)-C(2))-methylthiotransferase activity (EC 2.8.4.5)
The CDKAL1:4Fe-4S complex methylthiolates N6-threonylcarbamoyladenosine-37 in several tRNAs (Arragain et al. 2010). The source of the methyl group is S-adenosylmethionine (AdoMet). The source of the sulfur is unknown. The homologue in Bacillus subtilis, mtaB, catalyzes the same reaction (Arragain et al. 2010).
CDKAL1 is located on the cytosolic face of the endoplasmic reticulum therefore the reaction is presumed to occur in the cytosol (Brambillasca et al. 2012).
Where:
  SAM = S-adenosyl-L-methionine zwitterion
  SAH = S-adenosyl-L-homocysteine zwitterion
  CDKAL1:4Fe-4S = complex of CDKAL1, 2 4Fe-4S cluster
  4Fe-4S cluster = tetra-mu3-sulfido-tetrairon
Evidence (PubMed): 23048041, 20584901
Follows, from another pathway: tRNA:XPOT:RAN:GTP translocates from the nucleus to the cytosol (in tRNA processing in the nucleus)

Step 5. TRMT11:TRMT112 methylates guanosine-10 in tRNA
tRNA containing G-10 + SAM → tRNA containing 2-methylG-10 + SAH
Takes place in: cytosol
Enzyme or catalyst: TRMT11:TRMT112, tRNA (guanine(10)-N2)-methyltransferase activity (active unit: TRMT11) (EC 2.1.1.214)
As inferred from homologues in Saccharomyces cerevisiae, TRMT11 (catalytic subunit) and TRMT112 (zinc-binding subunit) form a complex which methylates the 2 position of guanosine-10 in tRNA (Purushothaman et al. 2005).
Where:
  TRMT11:TRMT112 = complex of TRMT112, TRMT11
Follows, from another pathway: tRNA:XPOT:RAN:GTP translocates from the nucleus to the cytosol (in tRNA processing in the nucleus)

Step 6. TRIT1 transfers dimethylallyl group to adenosine-37 of tRNAs
tRNA(Ser) containing A-37 + DMAPP → tRNA(Ser) containing isopentenylA-37 + PPi
Takes place in: cytosol
Enzyme or catalyst: TRIT1, tRNA dimethylallyltransferase activity (EC 2.5.1.75)
TRIT1 transfers a dimethylallyl group (isopentenyl group) from dimethylallyl diphosphate to the N6 position of adenosine-37 in tRNA(Ser), yielding N6-dimethylallyladenosine-37 (N6-isopentenyladenosine-37) (Golovko et al. 2000, Spinola et al. 2005, Lamichhane et al. 2013, Yarham et al. 2014, Smaldino et al. 2015). TRIT1 modifies both cytosolic and mitochondrial tRNAs and a mutation in TRIT1 causes mitochondrial respiratory defects (Yarham et al. 2014). Expression of TRIT1 is down-regulated in lung adenocarcinomas compared with normal tissue (Spinola et al. 2005). The homologue in Saccharomyces cerevisiae, MOD5, catalyzes the same reaction.
Where:
  DMAPP = prenyl diphosphate(3-)
Evidence (PubMed): 25261850, 15870694, 24126054, 24901367, 11111046
Follows, from another pathway: tRNA:XPOT:RAN:GTP translocates from the nucleus to the cytosol (in tRNA processing in the nucleus)

Step 7. PUS7 isomerizes uridine to pseudouridine in tRNAs
tRNA containing U-13, pre-tRNA(Tyr) containing U-35 → tRNA containing pseudoU-13, pre-tRNA(Tyr) containing pseudoU-35
Takes place in: nucleoplasm
Enzyme or catalyst: PUS7, pseudouridine synthase activity (EC 5.4.99.12)
As inferred from the homologue in Saccharmyces cerivisiae, PUS7 converts uridine to pseudouridine at nucleotide 13 of cytoplasmic tRNA and at nucleotide 35 of unspliced tRNA(Tyr). PUS7 also synthesizes pseudouridine in U2 snRNA and in pre-tRNA(Tyr). Pus7p is a nuclear protein according to global analysis of protein locations in yeast.
Where:
  tRNA containing U-13, pre-tRNA(Tyr) containing U-35 = any of tRNA containing U-13, unspliced tRNA(Tyr) containing U-35
  tRNA containing pseudoU-13, pre-tRNA(Tyr) containing pseudoU-35 = any of tRNA containing pseudoU-13, unspliced tRNA(Tyr) containing pseudoU-35
Follows, from another pathway: TRNT1 polymerizes CCA at the 3' end of pre-tRNA (in tRNA processing in the nucleus)

Step 8. TRMT44 2'-O-methylates uridine-44 in tRNA(Ser)
SAM + tRNA(Ser) containing U-44 → tRNA(Ser) containing 2'-O-methylU-44 + SAH
Takes place in: cytosol
Enzyme or catalyst: TRMT44, tRNA(Ser) (uridine(44)-2'-O-ribose)-methyltransferase activity (EC 2.1.1.211)
As inferred from the yeast homolog, TRMT44 methylates the 2' hydroxyl group of uridine-44 in tRNA(Ser). In yeast 2'-O-methyluridine-44 together with N(4)-acetylcytidine appears to be required to maintain abundance of tRNA(Ser).
Follows, from another pathway: tRNA:XPOT:RAN:GTP translocates from the nucleus to the cytosol (in tRNA processing in the nucleus)

Step 9. PUS1 isoform 2 isomerizes uridine residues to pseudouridine residues in the anticodon stems of tRNAs
tRNA(Ile,Met,Ser) containing U → tRNA(Ile,Met,Ser) containing pseudoU
Takes place in: nucleoplasm
Enzyme or catalyst: PUS1-2, pseudouridine synthase activity (EC 5.4.99.12)
The shorter isoform of PUS1, PUS1-2, converts uridine to pseudouridine in the anticodon stem of tRNAs in the nucleus (Fernandez-Vizarra et al. 2007, Sibert et al. 2008). The longer isoform of PUS1 (PUS1-1) is present in mitochondria; a shorter isoform of PUS1 (PUS1-2) possessing a different N-terminus is present in the nucleus (Fernandez-Vizarra et al. 2007). In contrast, the yeast Saccharomyces cerevisiae has 2 genes: PUS1 which encodes the nuclear enzyme and PUS2 which encodes the mitochodrial enzyme. PUS1 and its substrates are conserved from yeast to humans. Like the yeast homologue, Pus1p, human PUS1 may also act on additional tRNAs, pre-tRNAs, and U2 snRNA. Mutations in PUS1 cause mitochondrial myopathy and sideroblastic anemia (MLASA) (Bykhovskaya et al. 2004, Fernandez-Vizarra et al. 2007).
Where:
  tRNA(Ile,Met,Ser) containing U = any of tRNA(Ile)(AAU) containing U-27,30, tRNA(Met)(CAU) containing U-27, tRNA(Ser)(UGA) containing U-28
  tRNA(Ile,Met,Ser) containing pseudoU = any of tRNA(Ile)(AAU) containing pseudoU-27,30, tRNA(Met)(CAU) containing pseudoU-27, tRNA(Ser)(UGA) containing pseudoU-28
Evidence (PubMed): 15108122, 18648068, 17056637
Follows, from another pathway: TRNT1 polymerizes CCA at the 3' end of pre-tRNA (in tRNA processing in the nucleus)

Step 10. NSUN2 methylates cytidine-48 and cytidine-49 of tRNA(Asp)(GUC)
2 SAM + tRNA(Asp)(GUC) containing C-48,C-49 → 2 SAH + tRNA(Asp)(GUC) containing 5-mC-48,49
Takes place in: nucleoplasm
Enzyme or catalyst: NSUN2, tRNA (cytidine-N5)-methyltransferase activity (EC 2.1.1.202)
NSUN2 transfers methyl groups from S-adenosylmethionine to the 5 positions of cytidine-48 and cytidine-49 of tRNA(Asp)(GUC) (Squires et al. 2012, Khoddami et al. 2013).
Evidence (PubMed): 22344696, 23604283
Follows, from another pathway: TRNT1 polymerizes CCA at the 3' end of pre-tRNA (in tRNA processing in the nucleus)

Step 11. ALKBH8 methylates 5-carboxymethyluridine-34 in tRNA(Arg) and tRNA(Glu) yielding 5-methoxycarbonylmethyluridine-34
tRNA(Arg,Glu) containing 5-carboxymethylU-34 + SAM → tRNA(Arg,Glu) containing 5-methoxycarbonylmethylU-34 + SAH
Takes place in: cytosol
Enzyme or catalyst: ALKBH8:Fe2+, tRNA methyltransferase activity (EC 2.1.1)
ALKBH8:Fe2+ transfers a methyl group from S-adenosylmethionine (AdoMet) to 5-carboxymethyluridine-34 of tRNA, yielding 5-methoxycarbonylmethyluridine-34 (5-(2-methoxy-2-oxoethyl)uridine-34) (Fu et al. 2010, Songe-Møller et al. 2010). The corresponding homologue in Saccharomyces, Trm9p, catalyzes the same reaction.
Where:
  tRNA(Arg,Glu) containing 5-carboxymethylU-34 = any of tRNA(Arg)(UCU) containing 5-carboxymethylU-34, tRNA(Glu)(UUC) containing 5-carboxymethylU-34
  tRNA(Arg,Glu) containing 5-methoxycarbonylmethylU-34 = any of tRNA(Arg)(UCU) containing 5-methoxycarbonylmethylU-34, tRNA(Glu)(UUC) containing 5-methoxycarbonylmethylU-34
  ALKBH8:Fe2+ = complex of ALKBH8, Fe2+
Evidence (PubMed): 20123966, 20308323
Follows, from another pathway: tRNA:XPOT:RAN:GTP translocates from the nucleus to the cytosol (in tRNA processing in the nucleus)

Step 12. FTSJ1 2'-O-methylates guanosine-34 in tRNA(Phe)
SAM + tRNA(Phe) → tRNA(Phe) containing 2'-O-methylG-34 + SAH
Takes place in: cytosol
Enzyme or catalyst: FTSJ1, tRNA (guanosine(34)-2'-O-ribose)-methyltransferase activity (EC 2.1.1.205)
Activated by: THADA [cytoplasm]
FTSJ1 methylates the 2'‑hydroxyl group of cytidine‑32 and guanosine‑34 in the anticodon loop of tRNA(Phe), as well as C32 and N34 of other substrate tRNAs (Guy and Phizicky 2015a, Guy et al. 2015b). Based on the functional and sequence homology between human FTSJ1 and yeast Trm7 the reaction is inferred to occur in the cytosol. THADA is required together with FTSJ1 for the methylation reaction at C32, based on its complementation of trm732 mutants in yeast, but the function of THADA has not been directly demonstrated in human cells (Guy and Phizicky 2015a).
Evidence (PubMed): 25404562, 26310293

Step 13. PUS3 isomerizes uridine-39 to pseudouridine-39 in tRNA
tRNA containing U-39 → tRNA containing pseudoU-39
Takes place in: cytosol
Enzyme or catalyst: PUS3, pseudouridine synthase activity (EC 5.4.99.12)
PUS3 catalyzes the modification (isomerization) of uridine to pseudouridine at nucleotides 38 and 39 in the anticodon loops of tRNAs (Shaheen et al. 2016). Homologues of PUS3 in mouse (Chen and Patton 2000) and yeast (Lecointe et al. 1998) catalyze the same reaction, and both the PUS3 gene family and the modification are highly conserved. Deletion of DEG1 encoding Pus3p in budding yeast (Saccharomyces cerevisiae) causes slow growth (Lecointe et al. 1998) while a truncating mutation in human PUS3 causes a reduction in pseudouridines 38 and 39 with consequent intellectual disability (Shaheen et al. 2016).
Evidence (PubMed): 27055666, 11027153, 9430663
Follows, from another pathway: TRNT1 polymerizes CCA at the 3' end of pre-tRNA (in tRNA processing in the nucleus)

Step 14. ADAT2:ADAT3 (hetADAT) deaminates adenosine-34 in tRNAs
H2O + pre-tRNAs containing A-34 → pre-tRNAs containing I-34 + NH3
Takes place in: nucleoplasm
Enzyme or catalyst: ADAT2:ADAT3, tRNA-specific adenosine deaminase activity (EC 3.5.4)
The ADAT2:ADAT3 heterodimer (hetADAT) deaminates adenosine-34 in 8 human tRNAs: tRNA(Ala-AGC), tRNA(Arg-ACG), tRNA(Ile-AAT), tRNA(leu-AAG), tRNA(Pro-AGG), tRNA(Ser-AGA), tRNA(Thr-AGT), tRNA(Val-AAC) (Torres et al. 2015). The deamination occurs in the nucleus on precursor tRNAs from which the 5' leaders and 3' trailers have not yet been cleaved. The corresponding homologues in Saccharomyces cerevisiae are Tad2p and Tad3p.
Where:
  pre-tRNAs containing A-34 = any of tRNA(Ala) containing A-34, tRNA(Arg) containing A-34, tRNA(Ile) containing A-34, tRNA(Leu) containing A-34, tRNA(Pro) containing A-34, tRNA(Ser) containing A-34, tRNA(Thr) containing A-34, tRNA(Val) containing A-34
  pre-tRNAs containing I-34 = any of tRNA(Ala) containing I-34, tRNA(Arg) containing I-34, tRNA(Ile) containing I-34, tRNA(Leu) containing I-34, tRNA(Pro) containing I-34, tRNA(Ser) containing I-34, tRNA(Thr) containing I-34, tRNA(Val) containing I-34
  ADAT2:ADAT3 = complex of ADAT3, ADAT2
Evidence (PubMed): 25916855
Follows, from another pathway: RNA Polymerase III Termination and release of transcribed RNA (in RNA Polymerase III Abortive And Retractive Initiation)

Step 15. FTSJ1 2'-O-methylates cytidine-32 in tRNA(Phe)
SAM + tRNA(Phe) → tRNA(Phe) containing 2'-O-methylC-32 + SAH
Takes place in: cytosol
Enzyme or catalyst: FTSJ1, tRNA (cytidine(32)-2'-O-ribose)-methyltransferase activity
Activated by: THADA [cytoplasm]
FTSJ1 methylates the 2'‑hydroxyl group of cytidine‑32 and guanosine‑34 in the anticodon loop of tRNA(Phe), as well as C32 and N34 of other substrate tRNAs (Guy and Phizicky 2015a, Guy et al. 2015b). Based on the functional and sequence homology between human FTSJ1 and yeast Trm7 the reaction is inferred to occur in the cytosol. THADA is required together with FTSJ1 for the methylation reaction at C32, based on its complementation of trm732 mutants in yeast, but the function of THADA has not been directly demonstrated in human cells (Guy and Phizicky 2015a).
Evidence (PubMed): 25404562, 26310293

Step 16. KIAA1456 (TRM9L) methylates 5-carboxymethyluridine in tRNA yielding 5-methoxycarbonylmethyluridine
AdoMet + tRNA containing 5-carboxymethylU-34 → AdoHcy + tRNA containing 5-methoxycarbonylmethylU-34
Takes place in: cytoplasm
Enzyme or catalyst: KIAA1456 (TRMT9B), tRNA methyltransferase activity (EC 2.1.1)
KIAA1456 (TRM9L, hTRM9L) transfers a methyl group from S-adenosylmethionine (AdoMet) to 5-carboxymethyluridine in tRNA, yielding 5-methoxycarbonylmethyluridine (5-(2-methoxy-2-oxoethyl)uridine) (Begley et al. 2013). The subcellular location of the reaction is unknown.
Where:
  AdoMet = S-adenosyl-L-methionine zwitterion
  AdoHcy = S-adenosyl-L-homocysteine zwitterion
Evidence (PubMed): 23381944

Step 17. TRMT1 (hTRM1) dimethylates guanosine-26 of tRNA(Tyr)
2 SAM + tRNA(Tyr) containing G-26 → tRNA(Tyr) containing 2,2-dimethylG-26 + 2 SAH
Takes place in: nucleoplasm
Enzyme or catalyst: TRMT1, tRNA (guanine(26)-N2)-dimethyltransferase activity (EC 2.1.1.216)
TRMT1 (hTRM1) transfers two methyl groups from two molecules of S-adenosylmethionine to the 2 position of guanosine-26 of tRNA(Tyr), yielding 2-dimethylguanosine (Liu and Straby 2000). TRMT1 can dimethylate both spliced and unspliced tRNA (Liu and Straby 2000).
Evidence (PubMed): 10982862
Follows, from another pathway: TRNT1 polymerizes CCA at the 3' end of pre-tRNA (in tRNA processing in the nucleus)

Step 18. ADAT1 deaminates adenosine-37 in tRNA(Ala)
tRNA(Ala) containing A-37 + H2O → tRNA(Ala) containing I-37 + NH3
Takes place in: nucleoplasm
Enzyme or catalyst: ADAT1, tRNA-specific adenosine deaminase activity (EC 3.5.4)
ADAT1 deaminates adenosine-37 of tRNA(Ala) yielding inosine-37, which may then be methylated to N1-methylinosine-37 (Maas et al. 1999). The homologue in Saccharomyces, Tad1p, catalyzes the same reaction, indicating the deamination of adenosine-37 is highly conserved in eukaryotes.
Evidence (PubMed): 10430867
Follows, from another pathway: TRNT1 polymerizes CCA at the 3' end of pre-tRNA (in tRNA processing in the nucleus)

Step 19. CTU1:CTU2:URM1 thiolates uridine-34 in tRNAs
CTU1:CTU2:thio-URM1 + tRNAs containing U-34 → tRNA(Gln,Glu,Lys) containing 2-thioU-34 + CTU1:CTU2:URM1
Takes place in: cytosol
Enzyme or catalyst: CTU1:CTU2:thio-URM1, sulfurtransferase activity (EC 2.8.1)
The CTU1:CTU2:URM1 complex transfers a thiol group from the thiolcarboxylated C-terminus of URM1 to uridine-34 residues of tRNAs, yielding 2-thiouridine-34 (Schlieker et al. 2008). The same reaction is catalyzed by TRMU (MTU1) in mitochondria.
Where:
  CTU1:CTU2:thio-URM1 = complex of CTU2, thioG101-URM1, CTU1
  thioG101-URM1: with 1-thioglycine (C-terminal) at 101
  tRNAs containing U-34 = any of tRNA(Gln) containing U-34, tRNA(Glu) containing U-34, tRNA(Lys) containing U-34
  tRNA(Gln,Glu,Lys) containing 2-thioU-34 = any of tRNA(Gln) containing 2-thioU-34, tRNA(Glu) containing 2-thioU-34, tRNA(Lys) containing 2-thioU-34
  CTU1:CTU2:URM1 = complex of CTU2, URM1, CTU1
Evidence (PubMed): 19017811
Follows, from another pathway: tRNA:XPOT:RAN:GTP translocates from the nucleus to the cytosol (in tRNA processing in the nucleus)

Step 20. TRMT13 2'-O-methylates cytidine-4 in tRNA
AdoMet + tRNA(Gly,Pro) containing C-4 → AdoHcy + tRNA(Gly,Pro) containing 2'-O-methylC-4
Takes place in: cytoplasm
Enzyme or catalyst: TRMT13, tRNA (cytidine(4)/adenine(4)-2'-O-ribose)-methyltransferase activity
As inferred from the yeast homolog, TRMT13 methylates the 2' hydroxyl group of cytidine-4 in the acceptor stems of tRNA(Gly) and tRNA(Pro). The subcellular location of the reaction is unknown. Yeast lacking TRM13 do not have an obvious growth defect.
Where:
  tRNA(Gly,Pro) containing C-4 = any of tRNA(Gly)(GCC) containing C-4, tRNA(Pro) containing C-4
  tRNA(Gly,Pro) containing 2'-O-methylC-4 = any of tRNA(Gly)(GCC) containing 2'-O-methylC-4, tRNA(Pro) containing 2'-O-methylC-4

Step 21. NSUN2 methylates cytidine-40, cytidine-48, cytidine-49, cytidine-50 of tRNA(GLY)(GCC)
4 SAM + tRNA(Gly)(GCC) containing C-40,C-48,C-49,C-50 → tRNA(Gly)(GCC) containing 5mC-40,48,49,50 + 4 SAH
Takes place in: nucleoplasm
Enzyme or catalyst: NSUN2, tRNA (cytidine-N5)-methyltransferase activity (EC 2.1.1.202)
NSUN2 transfers methyl groups from S-adenosylmethionine to the 5 positions of cytidine-40, cytidine-48, cytidine-49, and cytidine-50 of tRNA(Gly)(GCC) (Auxilien et al. 2012, Khoddami and Cairns 2013).
Evidence (PubMed): 23604283, 22995836
Follows, from another pathway: TRNT1 polymerizes CCA at the 3' end of pre-tRNA (in tRNA processing in the nucleus)

Step 22. TRMT13 2'-O-methylates adenosine-4 in tRNA
AdoMet + tRNA(His) containing A-4 → tRNA(His) containing 2'-O-methylA-4 + AdoHcy
Takes place in: cytoplasm
Enzyme or catalyst: TRMT13, tRNA (cytidine(4)/adenine(4)-2'-O-ribose)-methyltransferase activity
As inferred from the yeast homolog, TRMT13 methylates the 2' hydroxyl group of adenosine-4 in the acceptor stems of tRNA(His). The subcellular location of the reaction is unknown. Yeast lacking TRM13 do not have an obvious growth defect.

Step 23. METTL1:WDR4 methylates guanosine-46 of tRNA(Phe) yielding 7-methylguanosine-46
SAM + tRNA(Phe) containing G-46 → tRNA(Phe) containing 7-methylG-46 + SAH
Takes place in: nucleoplasm
Enzyme or catalyst: METTL1:WDR4, tRNA (guanine(46)-N7)-methyltransferase activity (EC 2.1.1.33)
The METTL1:WDR4 complex transfers a methyl group from S-adenosylmethionine to guanosine-46 of tRNA(Phe), yielding 7-methylguanosine-46 (Alexandrov et al. 2002, Cartlidge et al. 2005). A homologous complex, Trm8p:Trm82p, exists in Saccharomyces cerevisiae and catalyzes the same reaction.
Where:
  METTL1:WDR4 = complex of METTL1, WDR4
Evidence (PubMed): 12403464, 15861136
Follows, from another pathway: TRNT1 polymerizes CCA at the 3' end of pre-tRNA (in tRNA processing in the nucleus)

Step 24. TRDMT1 (DNMT2) methylates cytidine-38 of tRNA(Asp)
SAM + tRNA(Asp) containing C-38 → SAH + tRNA(Asp) containing 5-mC-38
Takes place in: nucleoplasm
Enzyme or catalyst: TRDMT1, tRNA (cytidine-N5)-methyltransferase activity (EC 2.1.1.202)
TRDMT1 (DNMT2) transfers a methyl group from S-adenosylmethionine to the 5 position of cytidine-38 of tRNA(Asp) (Goll et al. 2006, Jurkowski et al. 2008, Jurkowski et al. 2012). TRDMT1 uses a similar mechanism to DNA methyltransferases (DNMT1, DNMT3A, DNMT3B) (Jurkowski et al. 2008).
Evidence (PubMed): 16424344, 18567810, 22591353
Follows, from another pathway: TRNT1 polymerizes CCA at the 3' end of pre-tRNA (in tRNA processing in the nucleus)

Step 25. DUS2:EPRS reduces uridine to dihydrouridine in tRNAs
NAD(P)H + tRNA containing U → tRNA containing dihydroU + NAD(P)+
Takes place in: cytosol
Enzyme or catalyst: DUS2:EPRS, tRNA dihydrouridine synthase activity (active unit: DUS2)
DUS2 catalyzes the reduction of the 5,6 double bond in uridine residues in the D-loop of tRNAs, yielding 5,6-dihydrouridine (Kato et al. 2005). By inference with the homolog from Saccharomyces cerevisiae, Smm1p (Dus2p), NADH or NADPH is the reducing agent.
Where:
  NAD(P)H = any of NADH, NADPH
  NAD(P)+ = any of NAD, NADP+
  DUS2:EPRS = complex of DUS2, EPRS (EPRS1)
Evidence (PubMed): 15994936
Follows, from another pathway: tRNA:XPOT:RAN:GTP translocates from the nucleus to the cytosol (in tRNA processing in the nucleus)

Step 26. THG1L transfers GMP to 5' end of tRNA(His)
GTP + tRNA(His) + ATP → 5'-pppG-p-tRNA(His) + PPi
Takes place in: cytosol
Enzyme or catalyst: THG1L, nucleotidyltransferase activity (EC 2.7.7)
THG1L (THG1) adds a guanosine triphosphate residue to the 5' end of tRNA(His), a 3'-5' addition that contrasts with the usual 5'-3' directionality of nucleotide polymerases (Hyde et al. 2010).
Evidence (PubMed): 21059936
Follows, from another pathway: tRNA:XPOT:RAN:GTP translocates from the nucleus to the cytosol (in tRNA processing in the nucleus)

Step 27. TRMT10A methylates guanosine-9 in tRNA
tRNA containing G-9 + SAM → tRNA containing 1-methylG-9 + SAH
Takes place in: nucleoplasm
Enzyme or catalyst: TRMT10A, tRNA (guanosine(9)-N1)-methyltransferase activity (EC 2.1.1.221)
As inferred from the homologue in Saccharomyces cerevisiae, TRMT10A methylates the 1 position of guanosine at nucleotide 9 of tRNAs. TRMT10A is located in the nucleus (Igoillo-Esteve et al. 2013). A nonsense mutation in TRMT10A causes diabetes and microcephaly (Igoillo-Esteve et al. 2013).
Evidence (PubMed): 24204302, 23042678
Follows, from another pathway: TRNT1 polymerizes CCA at the 3' end of pre-tRNA (in tRNA processing in the nucleus)

Step 28. TRMT6:TRMT61A methylate adenosine yielding 1-methyladenosine at nucleotide 58 of tRNA(Met)
SAM + tRNA(Met) containing A-58 → tRNA(Met) containing 1-methylA-58 + SAH
Takes place in: nucleoplasm
Enzyme or catalyst: TRMT6:TRMT61A, tRNA (adenine(58)-N1)-methyltransferase activity (EC 2.1.1.220)
The TRMT6:TRMT61A complex transfers a methyl group from S-adenosylmethionine to the 1 position of adenosine-58 of tRNA(Met) (Ozanick et al. 2005). Based on the location of the homologous complex (GCD10:GCD14) in yeast (Anderson et al. 1998), methylation by the TRMT6:TRMT61A complex is inferred to occur in the nucleus.
Where:
  TRMT6:TRMT61A = complex of 2 TRMT6, 2 TRMT61A
Evidence (PubMed): 16043508, 9851972
Follows, from another pathway: TRNT1 polymerizes CCA at the 3' end of pre-tRNA (in tRNA processing in the nucleus)

Step 29. NSUN6 methylates cytidine-72 in tRNA(Cys) and tRNA(Thr)
tRNA(Cys,Thr) + SAM → tRNA(Cys,Thr) containing 5mC72 + SAH
Takes place in: cytosol
Enzyme or catalyst: NSUN6, tRNA (cytidine-N5)-methyltransferase activity (EC 2.1.1.202)
NSUN6 methylates position 5 of the cytosine ring of cytidine-72 in the acceptor stem of tRNA(Cys) and tRNA(Thr) (Haag et al. 2015). As the reaction occurs in the cytoplasm and requires the 3' CCA on the tRNA substrates, it is believed to occur late in tRNA biogenesis
Where:
  tRNA(Cys,Thr) = any of tRNA(Cys), tRNA(Thr)
  tRNA(Cys,Thr) containing 5mC72 = any of tRNA(Cys) containing 5mC72, tRNA(Thr) containing 5mC72
Evidence (PubMed): 26160102
Follows, from another pathway: TRNT1 polymerizes CCA at the 3' end of pre-tRNA (in tRNA processing in the nucleus); tRNA:XPOT:RAN:GTP translocates from the nucleus to the cytosol (in tRNA processing in the nucleus)

Step 30. NSUN2 methylates cytidine-34, cytidine-48 of unspliced tRNA(Leu)(CAA)
unspliced tRNA(Leu)(CAA) containing C-34,48 + 2 SAM → unspliced tRNA(Leu)(CAA) containing 5mC-34,48 + 2 SAH
Takes place in: nucleoplasm
Enzyme or catalyst: NSUN2, tRNA (cytidine-N5)-methyltransferase activity (EC 2.1.1.202)
NSUN2 transfers a methyl group from S-adenosylmethionine to the 5 positions of cytidine-34 and cytidine-48 in tRNA(Leu)(CAA) (Brzezicha et al. 2006, Auxilien et al. 2012, Squires et al. 2012, Khoddami and Cairns 2013). Methylation of cytidine-34 occurs on the uspliced precursor tRNA(Leu)(CAA) (Brzezicha et al. 2006, Auxilien et al. 2012); methylation of cytidine-48 occurs on either the spliced or unspliced tRNA(Leu)(CAA) (Auxilien et al. 2012).
Evidence (PubMed): 22344696, 23604283, 17071714, 22995836
Follows, from another pathway: TRNT1 polymerizes CCA at the 3' end of pre-tRNA (in tRNA processing in the nucleus)

Participating genes (sub-pathways included) (45): ADAT1, ADAT2, ADAT3, ALKBH8, CDKAL1, CTU1, CTU2, DUS2, EPRS1, FTSJ1, GON7, LAGE3, LCMT2, METTL1, NSUN2, NSUN6, OSGEP, PUS1, PUS3, PUS7, QNG1, QTRT1, QTRT2, THADA, THG1L, TP53RK, TPRKB, TRDMT1, TRIT1, TRMT1, TRMT10A, TRMT11, TRMT112, TRMT13, TRMT44, TRMT5, TRMT6, TRMT61A, TRMT9B, TYW1, TYW2, TYW3, TYW5, URM1, WDR4